BCL2L12 (Homo sapiens): relations recorded in PhosphoSitePlus

BCL2L12 has its phosphorylation controlled by GSK3B [PMID 22262180, 29749471].